Reaction: Glutamate + UDP-4-keto-6-deoxy-N-acetyl-D-glucose <-> UDP-4-amino-4,6-dideoxy-N-acetyl-D-galactose + 2-Oxoglutarate (SABIO-RK)

Campylobacter jejuni: Transaminases (aminotransferases) (EC 2.6.1), pseC (Q5DNA5). Source: Biochemical characterization of the Campylobacter jejuni Cj1294, a novel UDP-4-keto-6-deoxy-GlcNAc aminotransferase that generates UDP-4-amino-4,6-dideoxy-GalNAc (PMID 15790564).
  UDP-4-keto-6-deoxy-N-acetyl-D-glucose + Glutamate => UDP-4-amino-4,6-dideoxy-N-acetyl-D-galactose + 2-Oxoglutarate; recombinant; pH 7.5, 42 °C; kcat/Km(UDP-4-keto-6-deoxy-N-acetyl-D-glucose) 149.8 M^-1 s^-1, concentration(unknown compound) 0 to 1e-06 M, Km(UDP-4-keto-6-deoxy-N-acetyl-D-glucose) 0.00128 ± 0.0002 M, kcat 0.1917 ± 0.02167 s^-1, concentration(Glutamate) 0 to 0.01 M